glycine betaine biosynthesis V (from glycine)

3 reactions in ModelSEED biochemistry, ordered through shared intermediates.

1. S-Adenosyl-L-methionine:glycine N-methyltransferase (rxn00270): S-Adenosyl-L-methionine + Glycine <=> S-Adenosyl-homocysteine + H+ + Sarcosine. EC 2.1.1.156, 2.1.1.162, 2.1.1.20
2. S-adenosyl-L-methionine:sarcosine N-methyltransferase (rxn05010): S-Adenosyl-L-methionine + Sarcosine <=> S-Adenosyl-homocysteine + H+ + Dimethylglycine. EC 2.1.1.-, 2.1.1.156, 2.1.1.157, 2.1.1.162
3. S-adenosyl-L-methionine:N,N-dimethylglycine N-methyltransferase (rxn05011): S-Adenosyl-homocysteine + H+ + BET => S-Adenosyl-L-methionine + Dimethylglycine. EC 2.1.1.-, 2.1.1.157, 2.1.1.161, 2.1.1.162

Classes: Betaine Biosynthesis; Amine and Polyamine Biosynthesis